GAETA_ALLOPOLYPLOID/PARENT-MIX5250_PERGENEVAR_UP
Arabidopsis thaliana, PlantGSEA

Up-regulated genes that were nonadditively expressed in allopolyploid line 1200 relative to the 1:1 parent mix--parentmix_5250_FDR_PerGeneVar (Dataset S5 PubmedID:19274085)

Background Studies in resynthesized Brassica napus allopolyploids indicate that homoeologous chromosome exchanges in advanced generations (S5:6) alter gene expression through the loss and doubling of homoeologous genes within the rearrangements. Rearrangements may also indirectly affect global gene expression if homoeologous copies of gene regulators within rearrangements have differential affects on the transcription of genes in networks. Methodology/Principal Findings We utilized Arabidopsis 70mer oligonucleotide microarrays for exploring gene expression in three resynthesized B. napus lineages at the S0:1 and S5:6 generations as well as their diploid progenitors B. rapa and B. oleracea. Differential gene expression between the progenitors and additive (midparent) expression in the allopolyploids were tested. The S5:6 lines differed in the number of genetic rearrangements, allowing us to test if the number of genes displaying nonadditive expression was related to the number of rearrangements. Estimates using per-gene and common variance ANOVA models indicated that 6¨C15% of 26,107 genes were differentially expressed between the progenitors. Individual allopolyploids showed nonadditive expression for 1.6¨C32% of all genes. Less than 0.3% of genes displayed nonadditive expression in all S0:1 lines and 0.1¨C0.2% were nonadditive among all S5:6 lines. Differentially expressed genes in the polyploids were over-represented by genes differential between the progenitors. The total number of differentially expressed genes was correlated with the number of genetic changes in S5:6 lines under the common variance model; however, there was no relationship using a per-gene variance model, and many genes showed nonadditive expression in S0:1 lines. Conclusions/Significance Few genes reproducibly demonstrated nonadditive expression among lineages, suggesting few changes resulted from a general response to polyploidization. Furthermore, our microarray analysis did not provide strong evidence that homoeologous rearrangements were a determinant of genome-wide nonadditive gene expression. In light of the inherent limitations of the Arabidopsis microarray to measure gene expression in polyploid Brassicas, further studies are warranted

Authors: Liming Lai and Xijin Ge
Collection: Literature

Genes (258):
DLAH, SPHK1, SR34a, AT2G43960, EMB2719, AT3G16990, AT4G23780, AT2G37480, SYP41, AT3G51760, NUP1, ULP1A, CLA1, AT1G17970, AT2G40860, AT1G67800, AT3G60490, RNS2, AT3G42160, AT3G11210, NFU1, AT4G05380, AT4G12530, GLIP5, AT1G05805,
AT4G05220, AT5G39990, AT1G15060, AT3G26990, AT2G12880, APC8, AT3G09550, AT4G38150, AT4G33870, ATG8H, AT2G46890, GRF6, PIRL6, AT1G23710, RNS3, AT3G03320, AT1G63140, LOX2, NUDX25, AT1G30700, PHP, AT3G03590, MEKK1, CHB3, NAPRT2,
MKK5, AT3G48840, AT3G07440, AT1G42980, CK1, AT4G01000, SHV3, PUM11, AT4G21500, GAUT1, RIC5, AT1G30590, AT1G43900, AT3G59020, Toc90, AGL39, IAA5, FAS1, AT1G49470, AT3G07760, TY1, AT2G46620, AT2G38180, ABIL2, AT1G06890,
CCD7, AT4G26310, SUF4, CIPK23, AT1G31460, AT4G22720, AT3G44980, AT3G47980, CSY5, AT5G54050, AT1G11765, SWEET4, AT3G27910, AT4G15755, AT3G02650, AT1G48280, CTF7, NHL8, AT3G50210, OEP7, AT4G26940, AT1G50040, ASML2, ROT3, AT2G45060,
AT5G40348, AT3G05060, AT1G79660, AP4.3A, AT1G13820, emb1703, AT3G10990, AT3G07820, CRCK1, AT3G07568, AT2G39490, LTP6, PERK5, AT3G44100, LAC2, AT1G27640, AT4G32510, AT3G06090, AT1G20680, SWEET7, AT3G44220, AT3G15900, ATG13, ABCG30, AT2G25760,
AT1G48010, HCF101, ARFC1, AT2G14690, AT3G44440, AT1G51910, AT2G48130, AT2G18940, AT3G09360, AT3G11290, VAG2, TMKL1, AT1G22830, AT2G17850, AT1G31250, AT5G19960, AT4G36560, AT1G29830, AT4G08550, NTMC2T6.1, AT3G20850, AT1G52810, AT1G11440, AT1G61610, AT3G25940,
AT3G47630, BGLU33, AT3G09980, AT4G20970, AT3G05900, AT3G25590, DOF4.4, AT1G04330, AT4G14780, AT4G03590, AT4G36090, AT4G39380, PEPR2, IAA14, EXO70D3, UGT74F1, AT3G10910, IPT8, AT3G24040, AT2G35730, MBD5, AT4G08510, AT4G13040, UMAMIT19, AT1G23180,
VIT1, RLP2, AT3G21390, NEK2, AT3G62940, SYN3, PHO2, AT1G19450, AT5G18390, MAP65-7, AT2G18630, LrgB, AT4G19090, AT3G45680, BZS1, AT2G45730, AT3G44630, KAN2, AT3G61500, AT4G17660, QRT2, YAB5, HSP21, AT3G54750, AT5G26220,
AT5G18140, AT2G48060, AT3G56160, AT4G01460, AT2G22610, AT1G49590, IQD27, XBCP3, CYSB, LTP5, LPAT2, AT2G23060, AT3G08840, AT4G33840, VPS9A, AT1G73970, AT3G61550, AT2G28090, AT3G57930, AT1G73325, SECA2, ATG6, AT3G12640, PP2-A15, AT1G72110,
AT2G36180, AT3G22020, FRA3, CYP94B2, AT1G61840, AT1G01230, AT4G31020, KCS17, HCF153, AT2G46930, AT3G48880, AT4G27120, AT4G04180, MYB121, RR22, AT2G01920, AT3G21340, SCAMP4, ICL, XCT, AT4G29070, AT2G32040, AT4G26220, AT4G29090, AT1G34640,
FXG1, GDU2, AT3G52050, AT1G69480, AT1G57650, PSF2, AT3G09970, AT3G24420
